KLHDC10 (kelch domain containing 10)
Signalling relations curated in SPIKE. Organism: Homo sapiens.

- Interacts with: CUL2 (IP) [PMID 20562859]; NUDCD3 (IP) [PMID 20562859]; USP7 (IP) [PMID 20562859]